Regulon: H16_A2655 regulon
Species: Ralstonia eutropha JMP134
Database: RegPrecise 3
Biological process: Metabolite transport
Regulator family: GntR/MocR
Regulator locus tag: Reut_A2343
Regulog: H16_A2655 - Ralstonia
Regulator type: Transcription factor
Size: 9 genes in 2 operons
Method: comparative genomics reconstruction; positions are relative to the first gene's start codon

Regulated operons:
- PF01810. Site: CTGCCGTCACG-(13)-AAACTGTACCG-(0)-GTACTGTACTG at -97 (score 12.9). Genes: PF01810 (Reut_A2949): Transporter, LysE family.
- h16_A2656-h16_A2657-PF01810-PF00892-h16_A1735-h16_A2661-aspB-h16_A2663. Site: CAACTGTACTG-(13)-TAACTGTACCG-(0)-GTACTGTACCG at -72 (score 15.1). Genes: h16_A2656 (Reut_A2344): Riboflavin-specific deaminase; h16_A2657 (Reut_A2345): Threonyl/alanyl tRNA synthetase, SAD; PF01810 (Reut_A2346): Transporter, LysE family; PF00892 (Reut_A2347): Permease of the drug/metabolite transporter (DMT) superfamily; h16_A1735 (Reut_A2348): putative endoribonuclease; L-PSP family; h16_A2661 (Reut_A2349): hypothetical protein; aspB (Reut_A2350): Aspartate aminotransferase (AspB-4) (EC 2.6.1.1); h16_A2663 (Reut_A2351): Glutathione S-transferase.
